Regulog: BkdR - Bacillales
Species: Bacillales
Database: RegPrecise 3
Biological process: Branched-chain amino acid degradation
Regulator family: Fis
Regulator type: Transcription factor
Regulation mode: activator
Genomes: Bacillus clausii KSM-K16 (5 genes); Oceanobacillus iheyensis HTE831 (7 genes); Bacillus subtilis subsp. subtilis str. 168 (8 genes); Bacillus cereus ATCC 14579 (8 genes); Geobacillus kaustophilus HTA426 (8 genes); Bacillus halodurans C-125 (5 genes); Bacillus licheniformis DSM 13 (8 genes); Bacillus pumilus SAFR-032 (8 genes); Bacillus amyloliquefaciens FZB42 (8 genes); Anoxybacillus flavithermus WK1 (8 genes)
Most common sites: TGCAAATTTTTTCA, TGCAATAATTTGCA, TGCAAATTATTGCA, TGCAATAAATTGCA, TGCAAAAATATGCA, TGCAAAATATTGCA

Regulated gene orthologs, most conserved first:
- bcd (Leucine dehydrogenase (EC 1.4.1.9)): 10 of 10 genomes (ABC2453, OB1869, BSU24080, BC4162, GK2381, BH2765, BLi02585, BPUM_2147, RBAM_022360, Aflv_0959)
- lpdV (Branched-chain alpha-keto acid dehydrogenase E3 subunit (dihydrolipoamide dehydrogenase)): 10 of 10 genomes (ABC2452, OB1867, BSU24060, BC4160, GK2379, BH2764, BLi02583, BPUM_2145, RBAM_022340, Aflv_0961)
- bkdAA (Branched-chain alpha-keto acid dehydrogenase E1 subunit (2-oxoisovalerate dehydrogenase alpha subunit)): 10 of 10 genomes (ABC2451, OB1866, BSU24050, BC4159, GK2378, BH2763, BLi02582, BPUM_2144, RBAM_022330, Aflv_0962)
- bkdAB (Branched-chain alpha-keto acid dehydrogenase E1 subunit (2-oxoisovalerate dehydrogenase beta subunit)): 10 of 10 genomes (ABC2450, OB1865, BSU24040, BC4158, GK2377, BH2762, BLi02581, BPUM_2143, RBAM_022320, Aflv_0963)
- bkdB (Branched-chain alpha-keto acid dehydrogenase E2 subunit (lipoamide acyltransferase)): 10 of 10 genomes (ABC2449, OB1864, BSU24030, BC4157, GK2376, BH2761, BLi02580, BPUM_2142, RBAM_022310, Aflv_0964)
- buk (Butyrate kinase (EC 2.7.2.7)): 8 of 10 genomes (OB1868, BSU24070, BC4161, GK2380, BLi02584, BPUM_2146, RBAM_022350, Aflv_0960)
- bkdR (Transcriptional regulator of isoleucine and valine utilization, Fis family): 8 of 10 genomes (OB1870, BSU24100, BC4165, GK2383, BLi02587, BPUM_2149, RBAM_022380, Aflv_0957)
- ptb (Phosphate butyryltransferase (EC 2.3.1.19)): 7 of 10 genomes (BSU24090, BC4163, GK2382, BLi02586, BPUM_2148, RBAM_022370, Aflv_0958)
